Klf12 (MGI:MGI:1333796)
Organism: Mus musculus
Type: Gene Ontology causal activity model

Annotated activities:
- Klf12 has DNA binding [PMID 9858544]
- Klf12 has DNA-binding transcription factor activity [PMID 16615998]
- Klf12 acts causally upstream of or within positive regulation of transcription by RNA polymerase II (input Slc14a2) [PMID 16615998]
- Klf12 acts causally upstream of or within negative regulation of transcription by RNA polymerase II [PMID 16615998]
- Klf12 acts causally upstream of or within regulation of DNA-templated transcription [PMID 9858544]